falcarinol
Rattus norvegicus, Comparative Toxicogenomics Database, MeSH C018541

Falcarinol results in increased expression of protein:
- Bcl2, Hif1a (PMID 19800326)

Falcarinol results in decreased expression of protein:
- Bax (PMID 19800326)

Falcarinol results in decreased expression of protein modified form:
- Casp3 (PMID 19800326)

Interactions in context:
- falcarinol results in decreased expression of and results in decreased activity of CASP3 protein (PMID 19800326)
- falcarinol inhibits the reaction [PDGFB protein results in increased phosphorylation of CREB1 protein] (PMID 18199429)
- falcarinol inhibits the reaction [PDGFB protein results in increased phosphorylation of MAPK1 protein] (PMID 18199429)
- falcarinol inhibits the reaction [PDGFB protein results in increased phosphorylation of MAPK3 protein] (PMID 18199429)
